Equation: phloretin + H2O = phloretate + 1,3,5-trihydroxybenzene + H(+)
Left side:
- phloretin: CHEBI:17276; formula C15H14O5, charge 0; SMILES O=C(CCc1ccc(O)cc1)c1c(O)cc(O)cc1O
- H2O [water]: CHEBI:15377; formula H2O, charge 0; SMILES O
Right side:
- phloretate: CHEBI:16331; formula C9H9O3, charge -1; SMILES O=C([O-])CCc1ccc(O)cc1
- 1,3,5-trihydroxybenzene [phloroglucinol]: CHEBI:16204; formula C6H6O3, charge 0; SMILES Oc1cc(O)cc(O)c1
- H(+) [hydron]: CHEBI:15378; formula H, charge 1; SMILES [H+]
Reaction SMILES (left to right): O=C(CCC1=CC=C(O)C=C1)C1=C(O)C=C(O)C=C1O.[H]O[H]>>O=C([O-])CCC1=CC=C(O)C=C1.OC1=CC(O)=CC(O)=C1.[H+]
Status: approved, chemically balanced.

Enzymes curated in Swiss-Prot (2 proteins, 2 organisms):
- Eubacterium ramulus: phy (Q715L4; experimental; PMID:15466559)
- Mycobacteroides abscessus (strain ATCC 19977 / DSM 44196 / CCUG 20993 / CIP 104536 / JCM 13569 / NCTC 13031 / TMC 1543 / L948) (Mycobacterium abscessus): MAB_4487c (B1MK49; experimental; PMID:30784195)

Literature: PMID:5441377

Enzyme classification: EC 3.7.1.4, phloretin hydrolase
Gene Ontology function: GO:0050180 phloretin hydrolase activity
Cross-references: MetaCyc PHLORETIN-HYDROLASE-RXN; KEGG R02901
Rhea entry RHEA:23396.
